Reaction: (E)-4-coumaroyl-CoA + pelargonidin 3-O-beta-D-sambubioside = pelargonidin 3-O-beta-D-(4-coumaroyl)-sambubioside + 2 H(+) + CoA
Mass and charge balanced.
Compounds:
- (E)-4-coumaroyl-CoA (MNXM1363816; chebi:85008), C30H38N7O18P3S, charge -4, SMILES CC(C)(COP(=O)([O-])OP(=O)([O-])OC[C@H]1O[C@@H](N2C=NC3=C2N=CN=C3N)[C@H](O)[C@@H]1OP(=O)([O-])[O-])[C@@H](O)C(=O)NCCC(=O)NCCSC(=O)/C=C/C1=CC=C(O)C=C1
- pelargonidin 3-O-beta-D-sambubioside (MNXM1368842; chebi:74809), C26H29O14, charge 1, SMILES OC[C@H]1O[C@@H](OC2=CC3=C(C=C(O)C=C3O)[O+]=C2C2=CC=C(O)C=C2)[C@H](O[C@@H]2OC[C@@H](O)[C@H](O)[C@H]2O)[C@@H](O)[C@@H]1O
- pelargonidin 3-O-beta-D-(4-coumaroyl)-sambubioside (MNXM1368648; metacycM:CPD-18099), C35H33O16, charge -1, SMILES O=C(/C=C/C1=CC=C(O)C=C1)OC[C@H]1O[C@@H](OC2=CC3=C([O-])C=C([O-])C=C3[O+]=C2C2=CC=C(O)C=C2)[C@H](O[C@@H]2OC[C@@H](O)[C@H](O)[C@H]2O)[C@@H](O)[C@@H]1O
- H(+) (MNXM1; mnx:PROTON), H, charge 1, SMILES [H+]
- CoA (MNXM727276; chebi:57287), C21H32N7O16P3S, charge -4, SMILES CC(C)(COP(=O)([O-])OP(=O)([O-])OC[C@H]1O[C@@H](N2C=NC3=C2N=CN=C3N)[C@H](O)[C@@H]1OP(=O)([O-])[O-])[C@@H](O)C(=O)NCCC(=O)NCCS

The same reaction in each source database:
- MetaCyc: pelargonidin 3-O-beta-D-sambubioside + (E)-4-coumaroyl-CoA => pelargonidin 3-O-beta-D-(4-coumaroyl)-sambubioside + coenzyme A

Names: anthocyanidin 3-sambubioside acetyltransferase
EC numbers: 2.3.1
Source identifiers: MetaCyc RXN-16781
MetaNetX MNXR196939
